tetrahydrofolate biosynthesis I

Source: MetaCyc pathway diagram

Processes:
1. (7,8-dihydropterin-6-yl)methyl diphosphate + 4-aminobenzoate => diphosphate + 7,8-dihydropteroate
   catalysed by: FolP (needs or is activated by Mg2+) (inhibited by 7,8-dihydropteroate, a diaryl sulfone derivative, a 5-nitroisocytosine derivative, a sulfonamide, N-(4-aminobenzoyl)-L-glutamate); CT_613; dihydropterin pyrophosphokinase/dihydropteroate synthase (needs or is activated by Mg2+) (inhibited by 7,8-dihydropteroate, EDTA)
2. glu + 7,8-dihydropteroate + ATP => phosphate + 7,8-dihydrofolate monoglutamate + ADP + H+
   catalysed by: folylpolyglutamate synthase [mitochondrion]; dihydrofolate synthetase [mitochondrion]; FolC (inhibited by dihydroisopteroate, dihydrohomopteroate, dihydro-10-thiopteroate, 7,8-dihydrofolate monoglutamate)
3. H+ + NADPH + a 7,8-dihydrofolate => a tetrahydrofolate + NADP+
   catalysed by: FolA (inhibited by putrescine, pyrimethamine, 2,4-diamino-6-ethyl-5,3'-(2-cyclohexylphenoxy)prop-1'-yloxypyrimidine, Ca2+, Na+, 1,4-bis-{[N-(1-imino-1-guanidino-methyl)]sulfanylmethyl}-3,6-dimethyl-benzene, K+, Rb+, methotrexate, Cs+, 2,4-diamino-6-methyl-5,3'-(2-trifluoromethylphenoxy)prop-1'-yloxypyrimidine, 2,4-diamino-6-ethyl-5,3'-(2-trifluoromethyl-4-sulphonamidophenoxy)prop-1'-yloxypyrimidine, 1-(p-butylphenyl)-2,2-dimethyl-4,6-diamino-1,2-dihydro-s-triazine, cadaverine, spermine, 2,4-diamino-6-ethyl-5,3'-(2-trifluoromethylphenoxy)prop-1'-yloxypyrimidine, 2,4-diamino-6-methyl-5,3'-(3-nitrophenoxy)prop-1'-yloxypyrimidine, Mg2+, 5-[[4-methoxy-3-(phenylmethoxy)phenyl]methyl]-2,4-pyrimidinediamine, trimethoprim, ethylenediamine, 2,4-diamino-6-methyl-5,3'-(3-trifluoromethylphenoxy)prop-1'-yloxypyrimidine, spermidine, Ba2+); FolM (inhibited by methotrexate)

Identifier: PWY-6614
